Reaction: 5-Oxo-1,2-campholide <=> [(1R)-2,2,3-Trimethyl-5-oxocyclopent-3-enyl]acetate
KEGG reaction R10022

Equation
5-Oxo-1,2-campholide <=> [(1R)-2,2,3-Trimethyl-5-oxocyclopent-3-enyl]acetate

Compounds
- 5-Oxo-1,2-campholide (C02952, C10H14O3)
- [(1R)-2,2,3-Trimethyl-5-oxocyclopent-3-enyl]acetate (C20271, C10H14O3)

Substrate-product pairs
- 5-Oxo-1,2-campholide / [(1R)-2,2,3-Trimethyl-5-oxocyclopent-3-enyl]acetate (RC02996)

Pathways
- Pinene, camphor and geraniol degradation (map00907)
- Microbial metabolism in diverse environments (map01120)

Comment
- spontaneous

Cross-references
- RHEA: 33926
